MNXR110701: 3-(hydroxyamino)phenol hydroxymutase

Reaction: 3-hydroxyaminophenol (MNXM3477) = aminohydroquinone (MNXM3910)
Mass and charge balanced.
EC numbers: 5.4.4.3 (3-(hydroxyamino)phenol mutase)

The same reaction in each source database:
- KEGG R06988 (3-(hydroxyamino)phenol hydroxymutase): 3-Hydroxyaminophenol <=> Aminohydroquinone
- MetaCyc 5.4.4.3-RXN: 3-hydroxyaminophenol = aminohydroquinone
- Rhea 20577: 3-hydroxyaminophenol = aminohydroquinone
- ModelSEED rxn04795 (3-(hydroxyamino)phenol hydroxymutase; 3-(hydroxyamino)phenol mutase; 3-hydroxylaminophenol mutase; 3HAP mutase; R06988): 3-Hydroxyaminophenol = Aminohydroquinone
